HOMER1 (homer homolog 1 (Drosophila))
Signalling relations curated in SPIKE. Organism: Homo sapiens.

- Interacts with: FAT1 [PMID 16979624]; C1orf116 (Y2H) [PMID 17145710, 19447967]; ABI3 (IP) [PMID 16189514]; HOMER3 (IP) [PMID 16189514]